Relations of Homo sapiens STK24-AS1 in Comparative Toxicogenomics Database, through Pathway Commons

STK24-AS1 is affected by Aflatoxin B2 alpha [PMID 30157460].